MNXR181611: alcohol dehydrogenase [NAD(P)+]

Reaction: NADH (MNXM10) + Palustradienal (MNXM7620) = dehydroabietadienol (MNXM738350) + NAD(+) (MNXM8)
Not balanced or not checked.
EC numbers: 1.1.1.71 (alcohol dehydrogenase [NAD(P)(+)])

The same reaction in each source database:
- ModelSEED rxn36285 (alcohol dehydrogenase [NAD(P)+]; ALCOHOL-DEHYDROGENASE-NADP+-RXN.c.metaexp.CPD-8716_CPD-8722_NAD_NADH; alcohol dehydrogenase [NAD(P)]; alcohol:NAD(P)+ oxidoreductase; aldehyde reductase (NADPH/NADH); retinal reductase): NAD + H+ + dehydroabietadienol = NADH + Palustradienal
